Compound: Primulasaponin
KEGG compound C08970

Properties:
- Formula: C54H88O23
- Exact mass: 1104.5716
- Mol weight: 1105.2627

Classification:
- Phytochemical compounds > Terpenoids > Triterpenoids (C30) > Others

Cross-references:
- CAS: 65312-86-9
- PubChem: 11162
- ChEBI: 8414
- 3DMET: B02572
- NIKKAJI: J949.166J
